Energy homeostasis and mitophagy in metabolic signature of M1 and M2 polarization
The Role of Mitophagy in Innate Immunity. Ilias Gkikas, et al. Front Immunol. 2018;9:1283. PMC6008576, Figure 4

The role of energy homeostasis and mitophagy in metabolic signature of M1 and M2 polarization. M1 macrophages are characterized by secretion of pro-inflammatory cytokines, such as interleukin (IL)-1β and tumor necrosis factor α (TNFα). Thus, M1 macrophages display high tumoricidal and microbicidal properties. M1 macrophages rely heavily on glycolysis accompanied with increased glucose uptake and pentose phosphate pathway (PPP). Metabolic byproducts, such as reactive oxygen species (ROS) and nitric oxide (NO), are abundantly produced. During M1 macrophage polarization, succinate is released to the cytosol and promotes stabilization of hypoxia-inducible factor 1 (HIF1), which in turn drives the transcription of several genes involved in glycolysis. Translocation of both HIF1 and nuclear factor-κB (NF-κB) to the nucleus mediates the expression of numerous pro-inflammatory genes. On the other hand, anti-inflammatory function of M2 macrophages relies more on mitochondrial oxidative phosphorylation (OXPHOS), tricarboxylic cycle (TCA) fluxes, and fatty acid oxidation (FAO). AMP-activated protein kinase (AMPK) is activated and triggers FAO, which fuels OXPHOS. Mitophagy act as a key factor of M1/M2 differentiation. During M1 polarization, mitochondria clearance through mitophagy stimulation favors metabolic reprogramming to glycolysis. Activity of glycolysis, OXPHOS, TCA, and FAO is labeled with bright orange frames (less active state) and dark orange frames (more active state).
